NADPH:demethylphylloquinone oxidoreductase
KEGG reaction R11061

[Equation]
2-Phytyl-1,4-naphthoquinone + NADPH + H+ <=> Demethylphylloquinol + NADP+

[Compounds]
- NADPH (C00005, C21H30N7O17P3)
- NADP+ (C00006, C21H29N7O17P3)
- H+ (C00080, H)
- 2-Phytyl-1,4-naphthoquinone (C13309, C30H44O2)
- Demethylphylloquinol (C21084, C30H46O2)

[Substrate-product pairs]
- NADPH / NADP+ (RC00001)
- 2-Phytyl-1,4-naphthoquinone / Demethylphylloquinol (RC01745)

[Pathways]
- Ubiquinone and other terpenoid-quinone biosynthesis (map00130)
- Metabolic pathways (map01100)
- Biosynthesis of secondary metabolites (map01110)
- Biosynthesis of cofactors (map01240)

[Modules]
- Phylloquinone biosynthesis, chorismate (+ phytyl-PP) => phylloquinol (M00932)

[Enzymes]
- demethylphylloquinone reductase (EC 1.6.5.12)

[Orthologs]
- demethylphylloquinone reductase (NDC1, ndbB, K17872): Arabidopsis NDC1

[Cross-references]
- RHEA: 47747
